JONES-RHOADES_DIF1_PSEUDOGENE_DN
Arabidopsis thaliana, PlantGSEA

Dif1 down-regulated pseudogenes (TableS9 PubmedID:17937500)

Collection: Literature

Genes (2):
AT5G36330, AT1G12672
